EC 1.1.1.275: (+)-trans-carveol dehydrogenase (BRENDA)
Reaction: (+)-trans-carveol + NAD+ = (+)-(S)-carvone + NADH + H+
Class: Oxidoreductases > Acting on the CH-OH group of donors > With NAD+ or NADP+ as acceptor
Synonyms: carveol dehydrogenase, MAP_4146, MAV_0896, MAV_1393, MAV_1810, MAV_2598, MAV_2983
KEGG pathways: Biosynthesis of secondary metabolites; Limonene and pinene degradation; Monoterpenoid biosynthesis
MetaCyc pathways: (4S)-carveol and (4S)-dihydrocarveol degradation; (4S)-carvone biosynthesis

Protein:
- Rhodococcus opacus, Rhodococcus opacus PWD4 / DSM 44313 [Duetz 2001]
- var. Karzo; Carum carvi [Bouwmeester 1998]
- MAP_4146 (Q73SC8); Mycobacterium avium subsp. paratuberculosis, Mycobacterium avium subsp. paratuberculosis ATCC BAA-968 [Haft 2017]
- MAV_0896 (A0A0H2ZTN5), A0A0H2ZU39, A0A0H2ZV91, A0A0H2ZWY3, A0A0H2ZYS9; Mycobacterium avium, Mycobacterium avium 104 [Haft 2017]

Natural substrates and products:
- (+)-trans-carveol + NAD+ -> (+)-carvone + NADH (enzyme catalyses the final step of (+)-carvone biosynthesis, which is developmentally regulated, key enzyme of the pathway is limonene-6-hydroxylase); Carum carvi [Bouwmeester 1998]

Substrates and products:
- (+)-trans-carveol + NAD+ -> (+)-carvone + NADH (best substrate); Carum carvi [Bouwmeester 1998]
- (+)-trans-carveol + NAD+ -> (+)-carvone + NADH (slow reaction); Rhodococcus opacus, Rhodococcus opacus PWD4 / DSM 44313 [Duetz 2001]
- (+)-trans-carveol + NAD+ -> (+)-carvone + NADH (stereospecificity); Carum carvi [Bouwmeester 1998]
- (-)-cis-carveol + NAD+ -> (-)-carvone + NADH (65% activity compared to (+)/(-)-trans-carveol); Carum carvi [Bouwmeester 1998]
- (-)-trans-carveol + NAD+ -> ? (5% activity compared to (+)/(-)-trans-carveol); Carum carvi [Bouwmeester 1998]
- (-)-trans-carveol + NAD+ -> ? (product identification not possible, below detection limit of GC-MS); Carum carvi [Bouwmeester 1998]
- (-)/(+)-cis-carveol + NAD+ -> (-)-carvone + NADH; Carum carvi [Bouwmeester 1998]

Cofactors:
- NAD+ (absolutely dependent on, NADP+ cannot substitute for NAD+ and cannot act synergistically); Carum carvi [Bouwmeester 1998]
- NAD+ (dependent on); Rhodococcus opacus [Duetz 2001]

Localisation:
- cytosol; Carum carvi [Bouwmeester 1998]

Source tissue:
- developmental regulation, overview; Carum carvi [Bouwmeester 1998]
- fruit; Carum carvi [Bouwmeester 1998]

pH optimum:
- 10 (about); Carum carvi [Bouwmeester 1998]

Temperature optimum:
- 30 °C (assay at); Carum carvi [Bouwmeester 1998]

Crystal structure:
- to 1.55 A resolution. STD-NMR demonstrates binding of the potential substrate carveol, the potential product carvone, the inhibitor tricyclazol, and external redox partner 2,6-dichloroindophenol. The enzyme appears to contain a non-exchangeable NAD cofactor and may rely on an external redox partner, rather than cofactor exchange, for multiple turnover; Mycobacterium avium [Haft 2017]
- to 1.85 A resolution. STD-NMR demonstrates binding of the potential substrate carveol, the potential product carvone, the inhibitor tricyclazol, and external redox partner 2,6-dichloroindophenol. The enzyme appears to contain a non-exchangeable NAD cofactor and may rely on an external redox partner, rather than cofactor exchange, for multiple turnover; Mycobacterium avium subsp. paratuberculosis [Haft 2017]
- to 1.95 A resolution. STD-NMR demonstrates binding of the potential substrate carveol, the potential product carvone, the inhibitor tricyclazol, and external redox partner 2,6-dichloroindophenol. The enzyme appears to contain a non-exchangeable NAD cofactor and may rely on an external redox partner, rather than cofactor exchange, for multiple turnover; Mycobacterium avium [Haft 2017]
- to 2.0 A resolution. STD-NMR demonstrates binding of the potential substrate carveol, the potential product carvone, the inhibitor tricyclazol, and external redox partner 2,6-dichloroindophenol. The enzyme appears to contain a non-exchangeable NAD cofactor and may rely on an external redox partner, rather than cofactor exchange, for multiple turnover; Mycobacterium avium [Haft 2017]
- to 2.15 A resolution. STD-NMR demonstrates binding of the potential substrate carveol, the potential product carvone, the inhibitor tricyclazol, and external redox partner 2,6-dichloroindophenol. The enzyme appears to contain a non-exchangeable NAD cofactor and may rely on an external redox partner, rather than cofactor exchange, for multiple turnover; Mycobacterium avium [Haft 2017]

Application:
- biotechnology (applicability of strains with high enzyme content or recombinant overproducing strains for production of (+)-carvone, which is used as a flavor compound); Rhodococcus opacus [Duetz 2001]

Names used:
- MAP_4146; Mycobacterium avium subsp. paratuberculosis [Haft 2017]
- MAV_0896; Mycobacterium avium [Haft 2017]
- MAV_1393; Mycobacterium avium [Haft 2017]
- MAV_1810; Mycobacterium avium [Haft 2017]
- MAV_2598; Mycobacterium avium [Haft 2017]
- MAV_2983; Mycobacterium avium [Haft 2017]

References:
[Bouwmeester 1998] Bouwmeester, H.J.; Gershenzon, J.; Konings, M.C.J.M.; Croteau, R. Biosynthesis of the monoterpenes limonene and carvone in the fruit of caraway. I. Demonstration of enzyme activities and their changes with development (1998), Plant Physiol., 117, 901-912.
[Duetz 2001] Duetz, W.A.; Fjallman, A.H.M.; Ren, S.; Jourdat, C.; Witholt, B. Biotransformation of D-limonene to (+) trans-carveol by toluene-grown Rhodococcus opacus PWD4 cells (2001), Appl. Environ. Microbiol., 67, 2829-2832.
[Haft 2017] Haft, D.H.; Pierce, P.G.; Mayclin, S.J.; Sullivan, A.; Gardberg, A.S.; Abendroth, J.; Begley, D.W.; Phan, I.Q.; Staker, B.L.; Myler, P.J.; Marathias, V.M.; Lorimer, D.D.; Edwards, T.E. Mycofactocin-associated mycobacterial dehydrogenases with non-exchangeable NAD cofactors (2017), Sci. Rep., 7, 41074.